cellulose synthase operon protein C
KEGG ortholog K20543
Symbol: bcsC

Functional classification:
* KEGG Orthology (KO) > Brite Hierarchies > Protein families: signaling and cellular processes > Transporters
* Transporters > Other transporters > Pores ion channels

Genes in model organisms:
* Escherichia coli K-12 MG1655: bcsC

Cross-references:
* COG: COG0457
* TC: 1.B.55.3

References:
* Zogaj X et al. The multicellular morphotypes of Salmonella typhimurium and Escherichia coli produce cellulose as the second component of the extracellular matrix. Mol Microbiol 39:1452-63 (2001) doi:10.1046/j.1365-2958.2001.02337.x
